SynGO synapse annotation of Cacna1c
GO-CAM causal activity model. Organism: Rattus norvegicus.
Rationale: Developed an antibody against the pore forming region of Cav1.2 that was used in light and electron microscopy of fixed and stained rat brain sections. Immunoperoxidase labeling for the Cav1.2 antibody was clustered in patches in the cytoplasm of dendritic shafts and along the plasma membrane of dendrites (Fig. 3A-F). Labeled dendrites often formed synaptic contacts with unlabeled axon terminals, and most of these synapses were asymmetric (Fig. 3A,D,E). Cav1.2 was observed less frequently in dendritic spines where the peroxidase reaction product was observed mostly in the cytoplasm or regions of the plasma membrane away from the postsynaptic density (Fig. 4A-D). The pre-embedding immunogold method was used to localize Cav1.2 more discretely. Immunogold particles were mostly localized in the cytoplasm of dendrites but a significant portion of the labeling was also associated with the plasma membrane (Fig.7A,B), particularly in small dendrites. In dendritic spines of CA1 and CA3 neurons immunogoldparticles were predominantly intracellular (Table 2). 21/6/2017 Pim - I regard the predominant intracellular localization of Cav21 in these preparation as reflecting a non-canonical localization for this protein (protein synthesis, inactive pool) and I refrain from annotation of this localization.. Experimental description: The brains of adult male Sprague-Dawley rats (2 months old) were fixed and cut into coronal sections with a vibrating microtome. Mutant mice with targeted inactivation of Cav1.2 expression in the hippocampus (Cav1.2HCKO) were used in antibody verification.

Annotated activities:
1. activity of Cacna1c [PMID 18067152]
   occurs in: postsynaptic membrane (part of glutamatergic synapse (part of hippocampal formation)) [PMID 18067152]

Gene products: Cacna1c